Organism: Homo sapiens
Category: Metabolic

## Summary
Metabolites of Dihydroergotamine are predicted with biotransformer.

## Proteins
Cytochrome P450 3A4 (CYP3A4, P08684)

## Compounds and other labels in the diagram
Dihydroergotamine; Liver

## References
PMID 35536252

Pathway: Dihydroergotamine Predicted Metabolism Pathway new (PW176025)